Organism: Escherichia coli K-12
EC: 2.4.1.58

## Reactions catalysed
galactosyl-(glucosyl)2-(heptosyl)3-Kdo2-lipid A-bisphosphate 	 + Uridine diphosphate glucose => UDP + Hydrogen Ion + galactosyl-(glucosyl)3-(heptosyl)3-Kdo2-lipid A-bisphosphate 	

## Function
Involved in transferase activity, transferring glycosyl groups. UDP-glucose + lipopolysaccharide = UDP + D- glucosyl-lipopolysaccharide.

Enzyme or complex: UDP-glucose:(glucosyl)LPS α-1,2-glucosyltransferase 	 (Lipopolysaccharide 1,2-glucosyltransferase, rfaJ, UniProt P27129)